PEX35 (SGD:S000003400)
Organism: Saccharomyces cerevisiae S288C
Type: Gene Ontology causal activity model

Other statements:
- PEX35 (located in peroxisome) [PMID 26928762]